# Potassium voltage-gated channel subfamily A member 4 (gene KCNA4, UniProt P22459, HMDBP10846, locus 11p14); also called HPCN2, Voltage-gated K(+) channel HuKII, Voltage-gated potassium channel HBK4, Voltage-gated potassium channel HK1, Voltage-gated potassium channel subunit Kv1.4

Organism: Homo sapiens
Location: Membrane; Multi-pass membrane protein
General function: Involved in protein binding
Specific function: Mediates the voltage-dependent potassium ion permeability of excitable membranes. Assuming opened or closed conformations in response to the voltage difference across the membrane, the protein forms a potassium-selective channel through which potassium ions may pass in accordance with their electrochemical gradient
Domains: Ion_trans (PF00520), K_tetra (PF02214), K_channel_TID (PF07941)

## Associated metabolites
Potassium

## Gene Ontology
Component: voltage-gated potassium channel complex; integral to membrane; intrinsic to membrane; membrane part; membrane; protein complex; macromolecular complex; ion channel complex; cell part; cation channel complex; potassium channel complex
Function: voltage-gated potassium channel activity; potassium channel activity; cation channel activity; cation binding; ion channel activity; ion transmembrane transporter activity; substrate-specific transmembrane transporter activity; transmembrane transporter activity; potassium ion binding; alkali metal ion binding; transporter activity; protein binding; binding; metal ion binding; ion binding
Process: cation transport; transmembrane transport; ion transport; transport; establishment of localization; monovalent inorganic cation transport; potassium ion transport

## References
PMID 1986382, PMID 2263489, PMID 2001794, PMID 9000078